A human signalling or metabolic network element (an asterisk marks a variant)

[Definition]
PINK1* -| CxI -> Q

[Steps]
Step 1: PINK1* inhibits CxI (MT-ND1+MT-ND2+MT-ND3+MT-ND4+MT-ND5+MT-ND6+NDUFS1+NDUFS2+NDUFS3+NDUFS4+NDUFS5+NDUFS6+NDUFS7+NDUFS8+NDUFV1+NDUFV2+NDUFV3+NDUFA1+NDUFA2+NDUFA3+COXFA4+NDUFA5+NDUFA6+NDUFA7+NDUFA8+NDUFA9+NDUFA10+NDUFAB1+NDUFA11+NDUFA12+NDUFA13+NDUFB1+NDUFB2+NDUFB3+NDUFB4+NDUFB5+NDUFB6+NDUFB7+NDUFB8+NDUFB9+NDUFB10+NDUFB11+NDUFC1+NDUFC2).
Step 2: CxI leads to Q (Ubiquinone).

[Variants]
- 65018v1 (PINK1*)  PINK1 mutation

[Metabolites]
- Ubiquinone (C00399)

[Genes]
- PINK1; PTEN induced kinase 1 (GeneID 65018)
- ND1; NADH dehydrogenase, subunit 1 (complex I) (GeneID 4535)
- ND2; MTND2 (GeneID 4536)
- ND3; NADH dehydrogenase, subunit 3 (complex I) (GeneID 4537)
- ND4; NADH dehydrogenase, subunit 4 (complex I) (GeneID 4538)
- ND5; NADH dehydrogenase, subunit 5 (complex I) (GeneID 4540)
- ND6; NADH dehydrogenase, subunit 6 (complex I) (GeneID 4541)
- NDUFS1; NADH:ubiquinone oxidoreductase core subunit S1 (GeneID 4719)
- NDUFS2; NADH:ubiquinone oxidoreductase core subunit S2 (GeneID 4720)
- NDUFS3; NADH:ubiquinone oxidoreductase core subunit S3 (GeneID 4722)
- NDUFS4; NADH:ubiquinone oxidoreductase subunit S4 (GeneID 4724)
- NDUFS5; NADH:ubiquinone oxidoreductase subunit S5 (GeneID 4725)
- NDUFS6; NADH:ubiquinone oxidoreductase subunit S6 (GeneID 4726)
- NDUFS7; NADH:ubiquinone oxidoreductase core subunit S7 (GeneID 374291)
- NDUFS8; NADH:ubiquinone oxidoreductase core subunit S8 (GeneID 4728)
- NDUFV1; NADH:ubiquinone oxidoreductase core subunit V1 (GeneID 4723)
- NDUFV2; NADH:ubiquinone oxidoreductase core subunit V2 (GeneID 4729)
- NDUFV3; NADH:ubiquinone oxidoreductase subunit V3 (GeneID 4731)
- NDUFA1; NADH:ubiquinone oxidoreductase subunit A1 (GeneID 4694)
- NDUFA2; NADH:ubiquinone oxidoreductase subunit A2 (GeneID 4695)
- NDUFA3; NADH:ubiquinone oxidoreductase subunit A3 (GeneID 4696)
- NDUFA4; NDUFA4 mitochondrial complex associated (GeneID 4697)
- NDUFA5; NADH:ubiquinone oxidoreductase subunit A5 (GeneID 4698)
- NDUFA6; NADH:ubiquinone oxidoreductase subunit A6 (GeneID 4700)
- NDUFA7; NADH:ubiquinone oxidoreductase subunit A7 (GeneID 4701)
- NDUFA8; NADH:ubiquinone oxidoreductase subunit A8 (GeneID 4702)
- NDUFA9; NADH:ubiquinone oxidoreductase subunit A9 (GeneID 4704)
- NDUFA10; NADH:ubiquinone oxidoreductase subunit A10 (GeneID 4705)
- NDUFAB1; NADH:ubiquinone oxidoreductase subunit AB1 (GeneID 4706)
- NDUFA11; NADH:ubiquinone oxidoreductase subunit A11 (GeneID 126328)
- NDUFA12; NADH:ubiquinone oxidoreductase subunit A12 (GeneID 55967)
- NDUFA13; NADH:ubiquinone oxidoreductase subunit A13 (GeneID 51079)
- NDUFB1; NADH:ubiquinone oxidoreductase subunit B1 (GeneID 4707)
- NDUFB2; NADH:ubiquinone oxidoreductase subunit B2 (GeneID 4708)
- NDUFB3; NADH:ubiquinone oxidoreductase subunit B3 (GeneID 4709)
- NDUFB4; NADH:ubiquinone oxidoreductase subunit B4 (GeneID 4710)
- NDUFB5; NADH:ubiquinone oxidoreductase subunit B5 (GeneID 4711)
- NDUFB6; NADH:ubiquinone oxidoreductase subunit B6 (GeneID 4712)
- NDUFB7; NADH:ubiquinone oxidoreductase subunit B7 (GeneID 4713)
- NDUFB8; NADH:ubiquinone oxidoreductase subunit B8 (GeneID 4714)
- NDUFB9; NADH:ubiquinone oxidoreductase subunit B9 (GeneID 4715)
- NDUFB10; NADH:ubiquinone oxidoreductase subunit B10 (GeneID 4716)
- NDUFB11; NADH:ubiquinone oxidoreductase subunit B11 (GeneID 54539)
- NDUFC1; NADH:ubiquinone oxidoreductase subunit C1 (GeneID 4717)
- NDUFC2; NADH:ubiquinone oxidoreductase subunit C2 (GeneID 4718)

The network described above: Mutation-inactivated PINK1 to electron transfer in Complex I
KEGG network element N01043, Homo sapiens
Type: Variant

[Network maps]
- Parkinson disease (nt06463)
- Pathways of neurodegeneration (nt06466)

[Pathways]
- Parkinson disease (hsa05012)

[Diseases]
- Parkinson disease (H00057)

[References]
- Franco-Iborra S et al. The Parkinson Disease Mitochondrial Hypothesis: Where Are We at? Neuroscientist 22:266-77 (2016) doi:10.1177/1073858415574600
- Bose A and Beal MF. Mitochondrial dysfunction in Parkinson's disease. J Neurochem 139 Suppl 1:216-231 (2016) doi:10.1111/jnc.13731
- Cali T et al. Mitochondria, calcium, and endoplasmic reticulum stress in Parkinson's disease. Biofactors 37:228-40 (2011) doi:10.1002/biof.159
- Shim JH et al. The antioxidant Trolox helps recovery from the familial Parkinson's disease-specific mitochondrial deficits caused by PINK1- and DJ-1-deficiency in dopaminergic neuronal cells. Mitochondrion 11:707-15 (2011) doi:10.1016/j.mito.2011.05.013
- Hoepken HH et al. Mitochondrial dysfunction, peroxidation damage and changes in glutathione metabolism in PARK6. Neurobiol Dis 25:401-11 (2007) doi:10.1016/j.nbd.2006.10.007
